TAS2R45: pathway-derived functional interactions
Reactome functional interaction network. Organism: Homo sapiens.

- TAS2R45 is functionally linked, without direction, to [same complex, shared input] GNAI1, GNAI2, GNAI3, GNAT3, GNB1, GNG2.
- TAS2R45 is inhibited by (-) [inhibition] GPSM1, GPSM3.